Epigenetic modification and therapeutic targets of diabetes mellitus
Epigenetic modification and therapeutic targets of diabetes mellitus. Rajveer Singh, et al. Biosci Rep. 2020 Sep 30;40(9):BSR20202160. PMC7494983, F5

SIRT1 inactivation leads to NF-kB phosphorylation related to activation of mammalian target of rapamycin (mTOR) and decrease in expression of AMP-activated kinase (AMPK). In adipocytes, SIRT1 deacetylates the nuclear factor NF-kB p65, leads to a decrease in the expression of TNF-α and MCP-1. In skeletal muscle, SIRT1 induces the expression of peroxisome proliferator-activated receptor (PPAR-) co-activator 1α. Under diabetes condition mitochondrial oxidative capacity reduced which leads to the generation of free radical oxygen species, free fatty acids and TNFα reduced the insulin signaling via insulin receptor substrate phosphorylation. SIRT1 also activate phosphoinositide 3-kinase (PI3K). SIRT1 activates the PGC-1α induces the mitochondrial biogenesis which reduced the generation of ROS, increase the generation of GLUT4. SIRT1 deacetylates the forkhead box protein O1 (FOXO1) and increased the recruitment with CAAT/enhancer-binding protein (C/EBPα) which increase the generation of adiponectin1 in adipocytes. Adiponectin also activates the calcium/calmodulin-dependent protein kinase kinase (CaMKK) and calcium/calmodulin-dependent protein kinase kinase (CaMK). Adiponectin activates the SIRT1 via AMPK pathway activation. Its leads to deacetylation of PGC-1α resulted in mitochondrial biogenesis.

Possible Homo sapiens genes, matched automatically to the figure's text: IRS1, EBP, TNF
